Proteomic Analysis Reveals a Novel Therapeutic Strategy Using Fludarabine for Steroid-Resistant Asthma Exacerbation
Proteomic Analysis Reveals a Novel Therapeutic Strategy Using Fludarabine for Steroid-Resistant Asthma Exacerbation. Xiaoming Liu, et al. Front Immunol. 2022;13:805558. PMC8913936, F3

Signaling pathway enrichment in a mouse steroid-resistant asthma exacerbation model. The reconstruction of protein networks was based on Ingenuity Pathway Analysis (IPA) and literature searching. The most regulated signal transduction pathways and the major changes in protein components of these pathways are displayed. (A) MHCI Antigen presentation signaling; (B) IFN-STAT1 signaling cascade. MHC I, class I major histocompatibility complex; B2M, β2 macroglobulin; CANX, chaperone calnexin; TAP, transporters associated with antigen processing; Tapbp, tapasin, TAP binding protein; IFN, interferon; JAK, Janus tyrosine kinase; STAT, signal transducer and activator of transcription; IFNAR/IFNGR, interferon receptor. IFIT3, interferon induced protein with tetratricopeptide repeats 3; TNF, tumor necrosis factor.

Automatic matches of the figure's words to Homo sapiens gene names (unchecked): CANX, B2M, TAPBP, TAP2, TAP1, TYK2, JAK1, IFIT3, STAT1, STAT2, JAK2, TNF, HLA-DRB1
